Drug: Ulodesine (USAN/INN)
KEGG drug D10431

[Properties]
* Formula: C12H16N4O3
* Exact mass: 264.1222
* Mol weight: 264.28

[Efficacy]
* Gout suppressant

[Targets]
* PNP

[Pathways of the targets]
* Purine metabolism (hsa00230)
* Pyrimidine metabolism (hsa00240)
* Nicotinate and nicotinamide metabolism (hsa00760)

[Classification]
* Target-based classification of drugs > Enzymes > Transferases (EC2) > Pentosyltransferases > PNP

[Comment]
* Treatment of gout
* Chemical structure group: DG01881

[Cross-references]
* CAS: 548486-59-5
* PubChem: 172232524
* PDB-CCD: DIH[PDBj]
